Curated chemical-gene interactions, Comparative Toxicogenomics Database
Organism: Oryctolagus cuniculus

The compound affects the expression of protein:
- TP53 (PMID 12872399)

Compound: xinmaitong (MeSH C530084)
